TRAV12-2
Organism: Homo sapiens
Identifier: A0A075B6T6
Protein name: T cell receptor alpha variable 12-2

Regulation collected from pathway and interaction resources:
1. FOXP3 (Forkhead box protein P3) regulates transcription of TRAV12-2 [HTRIdb; PMID 20554955]

Intercellular roles and location: plasma membrane, receptor